# DOK7+MUSK
Organism: Homo sapiens

Ligands in cell-cell communication lists:
1. AGRN (Agrin): listed by OmniPath ligrecextra